# BEZHANI_SYD-2_UP

Organism: Arabidopsis thaliana
Source: PlantGSEA

Upregulated in syd-2 (Table S3 PubmedID:17293567)

Genes (33):
- AT1G57590 (Pectinacetylesterase family protein)
- AT2G41980 (Protein with RING/U-box and TRAF-like domain)
- AT3G02480 (Late embryogenesis abundant protein (LEA) family protein)
- AT3G16530 (Legume lectin family protein)
- AT3G44050 (P-loop containing nucleoside triphosphate hydrolases superfamily protein)
- AT3G57010 (Calcium-dependent phosphotriesterase superfamily protein)
- AT4G01270 (RING/U-box superfamily protein)
- AT4G01390 (TRAF-like family protein)
- AT4G01870 (tolB protein-like protein)
- AT4G16260 (Glycosyl hydrolase superfamily protein)
- AT4G27300 (S-locus lectin protein kinase family protein)
- AT5G03350 (Legume lectin family protein)
- AT5G46070 (Guanylate-binding family protein)
- BCB (blue-copper-binding protein)
- CCS (copper chaperone for SOD1)
- CIP1 (COP1-interactive protein 1)
- CNGC12 (cyclic nucleotide-gated channel 12)
- CYP76C1 (cytochrome P450, family 76, subfamily C, polypeptide 1)
- DDB1B (damaged DNA binding protein 1B)
- DIN11 (2-oxoglutarate (2OG) and Fe(II)-dependent oxygenase superfamily protein)
- FLS5 (flavonol synthase 5)
- GRF5
- GRP3S (glycine-rich protein 3 short isoform)
- LEA3 (Late embryogenesis abundant 3 (LEA3) family protein)
- LEA7 (Late embryogenesis abundant protein (LEA) family protein)
- LTI30 (dehydrin family protein)
- LTP4 (lipid transfer protein 4)
- NAC014 (NAC 014)
- PDF1.2b (plant defensin 1.2b)
- PS1
- RGL2 (RGA-like 2)
- RK3 (receptor kinase 3)
- SEP3 (K-box region and MADS-box transcription factor family protein)

Collection: Literature
